Kinetic measurements of one enzymatic reaction
Alicyclobacillus acidocaldarius: carboxylesterase (EC 3.1.1.1). Source: Residues at the active site of the esterase 2 from Alicyclobacillus acidocaldarius involved in substrate specificity and catalytic activity at high temperature (PMID 11447219).
  forward direction
  forward direction; rate law Michaelis-Menten; recombinant; pH 7.1, 70 °C; kcat 950 s^-1, Km(p-Nitrophenyl decanoate) 1.8e-05 M, kcat/Km(p-Nitrophenyl decanoate) 5.2e+07 M^-1 s^-1
Lactobacillus casei: arylesterase (EC 3.1.1.2), Q7WZT5. Source: Nucleotide sequencing, purification, and biochemical properties of an arylesterase from Lactobacillus casei LILA (PMID 12939078).
  forward direction; recombinant; pH 7.5, 35 °C; Km(p-Nitrophenyl decanoate) 8.4e-05 M, concentration(unknown compound) 6.4e-05 to 0.003 mg/ml, concentration(p-Nitrophenyl decanoate) 3.9e-06 to 0.004 M, Vmax 5.333e-05 mol s^-1 g^-1, Vmax/Km(p-Nitrophenyl decanoate) 0.6333 l g^-1 s^-1
Lactococcus lactis subsp. cremoris: carboxylesterase (EC 3.1.1.1), estA (A2RMI9). Source: Intracellular esterase from Lactobacillus casei LILA: nucleotide sequencing, purification, and characterization (PMID 12741535).
  forward direction; recombinant; pH 7.5, 30 °C; Vmax 0.0001383 mol s^-1 g^-1, concentration(p-Nitrophenyl decanoate) 3.9e-06 to 0.004 M, Vmax/Km(p-Nitrophenyl decanoate) 4.333 l g^-1 s^-1, concentration(unknown compound) 0.00017 to 0.0022 mg/ml, Km(p-Nitrophenyl decanoate) 3.2e-05 M
Triticum aestivum: chlorophyllase (EC 3.1.1.14). Source: Mechanistic analysis of wheat chlorophyllase (PMID 15913540).
  forward direction; rate law Michaelis-Menten; recombinant; pH 8, 37 °C; kcat/Km(p-Nitrophenyl decanoate) 152 M^-1 s^-1, Km(p-Nitrophenyl decanoate) 5.7e-05 ± 2e-06 M, kcat 0.008667 ± 0.0005 s^-1, concentration(p-Nitrophenyl decanoate) 0 to 0.005 M

Reaction: H2O + p-Nitrophenyl decanoate <-> Decanoate + p-Nitrophenol (SABIO-RK)